SNRPF: innate immunity interactions
Curated in InnateDB. Organism: Homo sapiens.

EED interacts with SNRPF (physical association). anti bait coimmunoprecipitation, epithelial cell, prostate gland, PMID 24457600; affinity chromatography technology, PMID 24457600
EZH2 interacts with SNRPF (physical association). anti bait coimmunoprecipitation, epithelial cell, prostate gland, PMID 24457600; affinity chromatography technology, PMID 24457600
SNRPF interacts with ELAVL1 (physical association; SNRPF rna). anti bait coimmunoprecipitation, epithelial cell, cervical cancer cell line, PMID 19322201